Pathway figure: Stress stimulus produces a physiological response which involves the central nervous system (CNS) and the periphery
Paper: The role of psychological stress in cancer initiation: clinical relevance and potential molecular mechanisms. Marta Falcinelli, et al. Cancer Res. ;81(20):5131-5140. PMC8530873, F1a
Possible Homo sapiens genes, matched automatically to the figure's text: HPSE, SCN10A, ADCY1, ADCY2, ADCY3, ADCY4, ADCY5, ADCY6, ADCY7, ADCY8, ADCY9, ADCY10, PRKAR1A, PRKAR1B, PRKAR2A, PRKAR2B, PRKACA, PRKACB, PRKACG, ATP8A2, CREB1, CREB3, CREB5, CREB3L1, CREB3L2, CREB3L3, CREB3L4, CREM, ATF1, ATF2, RAPGEF3, RAPGEF4, FOS, FOSB, JUN, JUNB, JUND, FOSL1, FOSL2, SIK1, TP53, TP63, TP73, SIK2, SIK3, DUSP1, DUSP12, EGR1, CDKN2B, BRAF, MMUT, BRCA1, RAD51, USH1G, ATR, ANTXR1, MMAB, SERPINA2, ATM

Caption: The stress response includes the activation of two endocrine systems: the hypothalamic-pituitary axis (HPA) and the sympathetic nervous system (SNS). The final mediators of the stress response are cortisol and catecholamines (adrenaline and noradrenaline) secreted by the adrenal cortex and medulla respectively. SNS signalling also occurs via nerves. Fig 1b. Stress regulation of tumour initiation. Reported stress effects on the hallmarks of cancer proposed by Hanahan and Weinberg(,). Fig 1c. Proposed mechanisms of glucocorticoids and catecholamines on tumour initiation. The adrenergic pathway mediates the effect of catecholamines by binding the β2-adrenoceptor and activating into adenylyl cyclase which converts ATP in cAMP. cAMP activates two major effectors, protein kinase A (PKA) and the exchange factor directly regulated by cAMP (EPAC) respectively leading to the activation of CREB and AP-1, transcription factors that modulate gene expression. Cortisol activates the stress pathway mediated by glucocorticoid receptors (GRs). The binding of glucocorticoids to GRs results in the translocation of the complex from the cytoplasm to the nucleus where it modulates gene expression. Stress-regulated processes include important molecular mechanisms such as proliferation, cell cycle regulation, DNA damage and repair that might contribute to cancer initiation. Arrows indicate up/down regulation. Fig 1d. Stress effects on DNA damage response Glucocorticoids bind to the GR, induce ROS/RNS and activate the DNA Damage Response (DDR). Two key signal transducing kinases are ataxia telangiectasia mutated (ATM) and ataxia telangiectasia and Rad3-related (ATR) which are primarily involved in the responses to DSB’s or stalled replication, respectively. ATM and ATR activation leads to phosphorylation of effector kinases, facilitating cell cycle arrest via cyclin-dependent kinase inhibition, DNA damage repair and apoptosis, through phosphorylation of substrates like p53 and BRCA1. Stress hormones also affect DNA repair by disrupting the signalling pathways mediated by RAD51 and BRCA1, contributing to DNA damage accumulation. The unliganded GR can directly interact and positively regulate activity on the BRCA1 promoter. Binding of glucocorticoids negates this positive effect, reducing promoter activity.
